Organisms with evidence: Advenella mimigardefordensis DPN7, Variovorax paradoxus
Source: MetaCyc
The source copy stores no step order; order and directions below are inferred from shared metabolites.

Steps:
1. 3,3'-disulfanediyldipropannoate + NADH + H+ => 2 3-sulfanylpropanoate + NAD+ (EC 1.8.1.-)
   enzyme: 3,3'-disulfanediyldipropannoate dehydrogenase [Advenella mimigardefordensis DPN7], encoded by lpdA (B3TZD6)
2. 3-sulfanylpropanoate + oxygen => 3-sulfinopropionate + H+ (EC 1.13.11.91)
   enzyme: 3-mercaptopropionate dioxygenase [Variovorax paradoxus], encoded by cdo (B9U5L8)
   enzyme: 3-mercaptopropionate dioxygenase [Advenella mimigardefordensis DPN7], encoded by mdo (B3TZD7)
3. 3-sulfinopropionate + coenzyme A + ATP => 3-sulfinopropanoyl-CoA + ADP + phosphate (EC 6.2.1.-)
   enzyme: 3-sulfinopropionyl-CoA synthetase [Advenella mimigardefordensis DPN7], encoded by sucD (B3TZD9) + sucC (B3TZD8); cofactors: Mn2+
4. 3-sulfinopropanoyl-CoA + H2O => propanoyl-CoA + sulfite + H+ (EC 3.13.1.4)
   enzyme: 3-sulfinopropionyl-CoA desulfinase [Advenella mimigardefordensis DPN7], encoded by acd (MIM_c31390); cofactors: FAD

Genes (6): lpdA, cdo, mdo, sucD, sucC, acd

Pathway name: 3,3'-disulfanediyldipropannoate degradation

Identifier: PWY-7462
Synonyms: 3,3'-disulfanediyldipropannoate degradation,3,3'-dithiodipropionate degradation,3,3'-dithiodipropanoate degradation
Pathway class: Sulfur Compound Metabolism
Expected taxonomic range: Bacteria
